Pyridoxal phosphate, fursultiamine hydrochloride, riboflavin and hydroxocobalamin acetate
KEGG drug D04919
Also called: Vitadan (TN)

Properties
Component: Pyridoxal phosphate hydrate, Fursultiamine hydrochloride, Riboflavin, Hydroxocobalami acetate

Efficacy
Supplement (B vitamin complex)

Classification
Therapeutic category of drugs in Japan > 3  Agents affecting metabolism > 31  Vitamins > 317  Multivitamin preparations > 3179  Others

Comment
Therapeutic category: 3179
Product: D04919<JP>

Cross-references
PubChem: 17398220
